Dibenzepin (INN)
KEGG drug D07812

Properties
- Formula: C18H21N3O
- Exact mass: 295.1685
- Mol weight: 295.38

Efficacy
- Antidepressant

Class
- Neuropsychiatric agent
- DG01730  Non-selective monoamine reuptake inhibitor
- DG01728  Tricyclic antidepressant

Classification
- Anatomical Therapeutic Chemical (ATC) classification > N NERVOUS SYSTEM > N06 PSYCHOANALEPTICS > N06A ANTIDEPRESSANTS > N06AA Non-selective monoamine reuptake inhibitors > N06AA08 Dibenzepin
- Drug groups > Neuropsychiatric agent > DG01730  Non-selective monoamine reuptake inhibitor > DG00933  Dibenzepin
- Drug groups > Neuropsychiatric agent > DG01728  Tricyclic antidepressant > DG00933  Dibenzepin

Comment
- ATC code: N06AA08
- Chemical structure group: DG00933

Cross-references
- CAS: 4498-32-2
- PubChem: 96024509
- LigandBox: D07812
- NIKKAJI: J8.740H
